Pathway: L-leucine biosynthesis
Organism: Salmonella paratyphi A (strain AKU_12601)

Class: Amino-acid biosynthesis

Sub-pathway: L-leucine from 3-methyl-2-oxobutanoate
Step 1 of 4: 2-isopropylmalate synthase, gene leuA (SSPA0111), UniProt B5BLB5, EC 2.3.3.13
  3-methyl-2-oxobutanoate + acetyl-CoA + H2O = (2S)-2-isopropylmalate + CoA + H(+) [RHEA:21524]
  Cofactors: Mn(2+)
  Location: Cytoplasm
  Evidence for the pathway: by sequence model
Step 2 of 4: 3-isopropylmalate dehydratase large subunit, gene leuC (SSPA0109), UniProt B5BLB3, EC 4.2.1.33
  (2R,3S)-3-isopropylmalate = (2S)-2-isopropylmalate [RHEA:32287]
  Cofactors: [4Fe-4S] cluster
  Function: Catalyzes the isomerization between 2-isopropylmalate and 3-isopropylmalate, via the formation of 2-isopropylmaleate.
  Evidence for the pathway: by sequence model
Step 2 of 4: 3-isopropylmalate dehydratase small subunit, gene leuD (SSPA0108), UniProt B5BLB2, EC 4.2.1.33
  (2R,3S)-3-isopropylmalate = (2S)-2-isopropylmalate [RHEA:32287]
  Function: Catalyzes the isomerization between 2-isopropylmalate and 3-isopropylmalate, via the formation of 2-isopropylmaleate.
  Evidence for the pathway: by sequence model
